Increased, Cell Proliferation (mesothelium) leads to Increased, mesotheliomas
Key event relationship 1130, AOP-Wiki
Upstream event: Increased, Cell Proliferation (mesothelium)
Downstream event: Increased, mesotheliomas

Part of:
- Chronic cytotoxicity of the serous membrane leading to pleural/peritoneal mesotheliomas in the rat. (AOP 171)